Organism: Rattus norvegicus
Source: CORUM
Purification: anti tag coimmunoprecipitation
Reference: PMID 15911355

Subunits (2):
- Dpp6 (dipeptidyl peptidase like 6): Dipeptidyl aminopeptidase-like protein 6
- Kcnd1 (potassium voltage-gated channel subfamily D member 1): Potassium voltage-gated channel subfamily D member 1

Complex: Kv4.1-Dpp6 channel complex
DPPX (Dpp6) and DPPY preferentially form complexes with channel proteins in Kv4 family.
Functions: protein targeting; protein transport; cation transport; ion channel activity; action potential; neuronal action potential propagation; neuronal action potential; plasma membrane
